Zfp287 (MGI:MGI:2176561)
Organism: Mus musculus
Type: Gene Ontology causal activity model

Annotated activities:
- Zfp287 acts causally upstream of or within positive regulation of DNA-templated transcription [direct assay: PMID 11093124]
- Zfp287 acts causally upstream of or within regulation of cytokine production [direct assay: PMID 11093124]